A human gene variant entry

[Variations]
mutations; OmimVar: 605087

[Networks]
GPI-anchor biosynthesis (nt06018)

[Diseases]
Inherited glycosylphosphatidylinositol deficiencies (H01489)

Name of this variant: PIGK deficiency
KEGG variant 10026v1, Homo sapiens
Type: Loss of function
Gene: PIGK  GPI-anchor transamidase precursor

[References]
Nguyen TTM et al. Bi-allelic Variants in the GPI Transamidase Subunit PIGK Cause a Neurodevelopmental Syndrome with Hypotonia, Cerebellar Atrophy, and Epilepsy. Am J Hum Genet 106:484-495 (2020) doi:10.1016/j.ajhg.2020.03.001
